Organism: Xylella fastidiosa (strain M23)

Member: 4-hydroxybenzoate octaprenyltransferase, gene ubiA (XfasM23_0044), UniProt B2I675, EC 2.5.1.39
  all-trans-octaprenyl diphosphate + 4-hydroxybenzoate = 4-hydroxy-3-(all-trans-octaprenyl)benzoate + diphosphate [RHEA:27782]
  Cofactors: Mg(2+)
  Location: Cell inner membrane; Multi-pass membrane protein
  Function: Catalyzes the prenylation of para-hydroxybenzoate (PHB) with an all-trans polyprenyl group. Mediates the second step in the final reaction sequence of ubiquinone-8 (UQ-8) biosynthesis, which is the condensation of the polyisoprenoid side chain with PHB, generating the first membrane-bound Q intermediate 3-octaprenyl-4-hydroxybenzoate.
  Evidence for the pathway: by sequence model
Member: Ubiquinone/menaquinone biosynthesis C-methyltransferase UbiE, gene ubiE (XfasM23_0740), UniProt B2IA21, EC 2.1.1.163, 2.1.1.201
  a 2-demethylmenaquinol + S-adenosyl-L-methionine = a menaquinol + S-adenosyl-L-homocysteine + H(+) [RHEA:42640]
  a 2-methoxy-6-(all-trans-polyprenyl)benzene-1,4-diol + S-adenosyl-L-methionine = a 5-methoxy-2-methyl-3-(all-trans-polyprenyl)benzene-1,4-diol + S-adenosyl-L-homocysteine + H(+) [RHEA:28286]
  Evidence for the pathway: by sequence model
Member: Ubiquinone biosynthesis O-methyltransferase, gene ubiG (XfasM23_1574), UniProt B2I705, EC 2.1.1.222, 2.1.1.64
  a 3-demethylubiquinol + S-adenosyl-L-methionine = a ubiquinol + S-adenosyl-L-homocysteine + H(+) [RHEA:44380]
  a 3-(all-trans-polyprenyl)benzene-1,2-diol + S-adenosyl-L-methionine = a 2-methoxy-6-(all-trans-polyprenyl)phenol + S-adenosyl-L-homocysteine + H(+) [RHEA:31411]
  Function: O-methyltransferase that catalyzes the 2 O-methylation steps in the ubiquinone biosynthetic pathway.
  Evidence for the pathway: by sequence model
Regulator: Probable protein kinase UbiB, gene ubiB (XfasM23_1098), UniProt B2I583, EC 2.7.-.-
  Location: Cell inner membrane; Multi-pass membrane protein
  Function: Is probably a protein kinase regulator of UbiI activity which is involved in aerobic coenzyme Q (ubiquinone) biosynthesis.

Pathway: ubiquinone biosynthesis (cofactor biosynthesis) in Xylella fastidiosa (strain M23).
